Regulator: SRSF10 (serine and arginine rich splicing factor 10)
Species: Homo sapiens
Database: CollecTRI2
Regulator class: candidate transcription cofactor
Content: signed links from curated resources and from text mining of abstracts (ExTRI2); counts in brackets are statements of an increase or a decrease

Activated targets (14):
- ATXN1 (ataxin 1): ExTRI2; PMID 32600379
- BCL2L1 (BCL2 like 1): ExTRI2; PMID 32010626, 29396485, 27851963, 34616729, 37572497
- CAMSAP1 (calmodulin regulated spectrin associated protein 1): ExTRI2; PMID 35227262
- CD47 (CD47 molecule): ExTRI2; PMID 29429992
- CREB1 (cAMP responsive element binding protein 1): ExTRI2 (2 up, 0 down); PMID 25627895, 17427975
- DEAF1 (DEAF1 transcription factor): ExTRI2 (2 up, 0 down); PMID 25187368
- E2F1 (E2F transcription factor 1): ExTRI2; PMID 29429992
- IL1RAP (interleukin 1 receptor accessory protein): ExTRI2 (2 up, 0 down); PMID 29429992
- L1CAM (L1 cell adhesion molecule): ExTRI2; PMID 15073523, 25627895
- LDLR (low density lipoprotein receptor): ExTRI2; PMID 20232416
- LRRFIP1 (LRR binding FLII interacting protein 1): ExTRI2; PMID 26586428
- NUP62 (nucleoporin 62): ExTRI2; PMID 36645633
- SREK1 (splicing regulatory glutamic acid and lysine rich protein 1): ExTRI2; PMID 35296659
- TNRC6A (trinucleotide repeat containing adaptor 6A): ExTRI2; PMID 27491955

Repressed targets (7):
- GRIA2 (glutamate ionotropic receptor AMPA type subunit 2): ExTRI2; PMID 10583508
- CDC25A (cell division cycle 25A): ExTRI2 (1 up, 2 down); PMID 36539837
- PPARGC1A (PPARG coactivator 1 alpha): ExTRI2; PMID 26586428
- TP53 (tumor protein p53): ExTRI2; PMID 38113691
- PTCRA (pre T cell antigen receptor alpha): ExTRI2; PMID 25187368
- IRF1 (interferon regulatory factor 1): ExTRI2; PMID 33941656
- CD274 (CD274 molecule): ExTRI2 (1 up, 1 down); PMID 38113691

Targets with no sign in the literature, given a positive sign by the database's default rules (27):
- DAZL (deleted in azoospermia like): ExTRI2; PMID 36355419
- BCLAF1 (BCL2 associated transcription factor 1): ExTRI2; PMID 36355419, 32010626, 25091051
- CLK1 (CDC like kinase 1): ExTRI2; PMID 34316707
- SYCP1 (synaptonemal complex protein 1): ExTRI2; PMID 36355419
- TRA2A (transformer 2 alpha homolog): ExTRI2; PMID 34316707
- PPARA (peroxisome proliferator activated receptor alpha): ExTRI2; PMID 35293570
- SMN1 (survival of motor neuron 1, telomeric): ExTRI2; PMID 33300159
- RET (ret proto-oncogene): ExTRI2; PMID 36355419
- SMN2 (survival of motor neuron 2, centromeric): ExTRI2; PMID 33300159
- CHEK2 (checkpoint kinase 2): ExTRI2; PMID 32010626
- CASP8 (caspase 8): ExTRI2; PMID 32010626
- KIT (KIT proto-oncogene, receptor tyrosine kinase): ExTRI2; PMID 36355419
- RBBP8 (RB binding protein 8, endonuclease): ExTRI2; PMID 32010626
- WTAP (WT1 associated protein): ExTRI2; PMID 34316707
- PKM (pyruvate kinase M1/2): ExTRI2; PMID 34616729
- LPIN1 (lipin 1): ExTRI2; PMID 24710272, 28467182
- NASP (nuclear autoantigenic sperm protein): ExTRI2; PMID 36355419, 37360696
- MDM4 (MDM4 regulator of p53): ExTRI2; PMID 34316707, 37572497
- MDM2 (MDM2 proto-oncogene): ExTRI2; PMID 34316707
- NTRK3 (neurotrophic receptor tyrosine kinase 3): ExTRI2; PMID 15073523
- BRCA1 (BRCA1 DNA repair associated): ExTRI2; PMID 32010626
- SORT1 (sortilin 1): ExTRI2; PMID 10554042
- RNPS1 (RNA binding protein with serine rich domain 1): ExTRI2; PMID 32338600
- CASQ2 (calsequestrin 2): ExTRI2; PMID 33583186
- MEF2A (myocyte enhancer factor 2A): ExTRI2; PMID 33583186
- RIF1 (replication timing regulatory factor 1): ExTRI2; PMID 36355419
- NAB2 (NGFI-A binding protein 2): ExTRI2; PMID 34316707
